3-hydroxy-3-methylglutaryl-coenzyme A
organism not stated, Comparative Toxicogenomics Database, MeSH C008047

Interactions in context:
- HMGCR protein results in increased metabolism of 3-hydroxy-3-methylglutaryl-coenzyme A (PMID 19254925)
